Paranodal septate junction
Organism: Homo sapiens
Source: UniProt location, location

Members (4):
- CNTNAP1, CNTNAP2, KCNA2, NFASC